Relations of Homo sapiens BCL2L11 in Comparative Toxicogenomics Database, through Pathway Commons
Gene-to-gene relations here were derived automatically, often by joining two papers through a shared chemical. They need not mean that one gene acts on the other.

BCL2L11 changes the state of AKT1 [PMID 21655183]; CASP3 [PMID 9765224, 14673001, 15470142, 15936998, 16440330, 16890224 and 3 more]; CASP9 [PMID 17339365, 21655183, 26418950]; CYCS [PMID 17200714, 22245142]; PARP1 [PMID 17339365].
BCL2L11 has its expression controlled by ATF3 [PMID 34999051]; BRAF [PMID 27689874]; CEBPA [PMID 32623605]; DDIT3 [PMID 12637528, 12913110, 14981546, 15824087, 16266983, 16373335 and 9 more]; FOXO1 [PMID 12637528, 12913110, 14981546, 15824087, 16266983, 16373335 and 9 more]; FOXO3 [PMID 11050388, 12637528, 12913110, 14976264, 14981546, 15824087 and 14 more]; FOXO4 [PMID 12637528, 12913110, 14981546, 15824087, 16266983, 16373335 and 9 more]; INS [PMID 28628672]; KRAS [PMID 24576621]; MET [PMID 22729845, 27689874]; MMP9 [PMID 24956101]; MYC [PMID 24444383]; NOG [PMID 27188386]; NR3C1 [PMID 18515658]; PFKL [PMID 35530161]; SIRT1 [PMID 11050388, 14976264, 16751106, 25472572]; TNFRSF10B [PMID 34999051]; TNFSF10 [PMID 19509267]; TP53 [PMID 27634759].
BCL2L11 has its state changed by ABCC1 [PMID 12018890, 23052202, 24956101]; AQP9 [PMID 15336539, 16968895, 19100828, 23563754, 24956101, 25953102]; CSF3 [PMID 22940758, 24956101]; GSTM1 [PMID 20067466]; MMP9 [PMID 24956101]; SLC2A1 [PMID 17064664, 24956101].
BCL2L11 is affected by (-)-demecolcine [PMID 23649840]; (S)-amphetamine [PMID 23820845]; 1-[4,4-bis(4-fluorophenyl)butyl]-4-[4-chloro-3-(trifluoromethyl)phenyl]-4-piperidinol [PMID 35530161]; 17beta-estradiol [PMID 21826169, 23373633, 24481588, 31614463]; 2,2',4,4'-Tetrabromodiphenyl ether [PMID 27589474]; 2-(2-amino-3-methoxyphenyl)chromen-4-one [PMID 36509116]; 2-palmitoylglycerol [PMID 37199045]; 3,4-methylenedioxymethamphetamine [PMID 23820845]; 3-isobutyl-1-methyl-7H-xanthine [PMID 28628672]; 5-aza-2'-deoxycytidine [PMID 19403302]; 5-fluorouracil [PMID 29054700]; 7-ketocholesterol [PMID 15955068]; 8-(4-chlorophenylthio)-cAMP [PMID 14996839]; 8-Br-cAMP [PMID 16709600]; 9,10-anthraquinone [PMID 26915975]; 9-cis-retinoic acid [PMID 16340750]; ABT-737 [PMID 17097560, 17200714]; Arsenic Trioxide [PMID 17203211, 17530438, 21655183, 23700110, 24956101, 27430728 and 2 more]; BKM120 [PMID 24576621]; Cobimetinib [PMID 22084396]; Docetaxel [PMID 17317842]; Gingerenone A [PMID 26242912]; Gold [PMID 36057382]; LY294002 [PMID 20856197, 21179458, 29054700]; Mercury [PMID 19937285].
BCL2L11 is affected by N(alpha)-methyl-L-tryptophan [PMID 31054353]; N-acetyl-L-cysteine [PMID 15173094]; N-benzyloxycarbonyl-L-leucyl-L-leucyl-L-leucinal [PMID 36509116]; N-methyl-4-phenylpyridinium [PMID 18266926, 28770951]; NORCANTHARIDIN [PMID 29193574]; Pramanicin [PMID 23441183]; Rebamipide [PMID 29054700]; Resveratrol [PMID 17636462, 20026400, 21179458, 21980390, 24331535, 25472572 and 1 more]; Selenium [PMID 17339365]; U0126 [PMID 17317842]; Zinc deficiency [PMID 19071009]; acetylsalicylic acid [PMID 19936928]; acrolein [PMID 32699268, 32845096]; all-trans-retinoic acid [PMID 19176369, 33167477]; alpha-pinene [PMID 32699268]; alvespimycin [PMID 24784839]; amiodarone [PMID 19774075]; anthra[1,9-cd]pyrazol-6(2H)-one [PMID 17317842, 18766339, 26418950]; asbestos [PMID 27042963]; azaspiracid [PMID 28939011]; azoxystrobin [PMID 33512557]; belinostat [PMID 18223231]; benzo[a]pyrene [PMID 15735009, 19770486, 20713471, 21715664, 26238291, 27901495]; berberine [PMID 26712469]; bisphenol A [PMID 21826169, 22576693, 25181051, 28505145, 28628672].
BCL2L11 is affected by bortezomib [PMID 15173094, 16024631, 16446371, 17326159, 18566236, 36509116]; cadmium dichloride [PMID 21787858]; calcitriol [PMID 12071473]; carbamazepine [PMID 24752500]; carbaryl [PMID 27829164]; chromium(6+) [PMID 17382205]; cisplatin [PMID 21092744, 27392435]; cobimetinib [PMID 22084396]; crizotinib [PMID 22729845]; crocidolite asbestos [PMID 18687144]; curcumin [PMID 17332930, 27430728]; dactolisib [PMID 25640480]; deguelin [PMID 33512557]; dexamethasone [PMID 12782123, 20067466, 28628672]; diclofenac [PMID 24752500]; dicrotophos [PMID 28302478]; diepoxybutane [PMID 29792945]; dinophysistoxin 1 [PMID 28939011]; dioxygen [PMID 25472572]; dorsomorphin [PMID 27188386, 35530161]; doxorubicin [PMID 17339365, 20856197, 25339540, 26318906]; efavirenz [PMID 21958719]; entinostat [PMID 26272509, 27188386]; epichlorohydrin [PMID 29792945]; erlotinib hydrochloride [PMID 30171258].
BCL2L11 is affected by ethanol [PMID 26470730]; ethyl methanesulfonate [PMID 23649840]; fluvastatin [PMID 16996129]; folic acid [PMID 16361273]; formaldehyde [PMID 23649840]; gemcitabine [PMID 17039268]; gossypol [PMID 18840529]; harmine [PMID 30171258]; ibrutinib [PMID 26254443]; icariin [PMID 25472572]; indometacin [PMID 28628672]; isoprenaline [PMID 24286936]; lovastatin [PMID 18766339]; maneb [PMID 18266926]; medroxyprogesterone acetate [PMID 16709600]; mercury dibromide [PMID 26272509, 27188386]; methamphetamine [PMID 23820845, 34214594]; methyl methanesulfonate [PMID 23649840]; methylmercury chloride [PMID 28001369]; methylparaben [PMID 24481588]; monodansylcadaverine [PMID 16170020]; morphine [PMID 19292871]; nickel atom [PMID 14575637]; nickel sulfate [PMID 17382205]; nicotinamide [PMID 25472572, 26712469].
BCL2L11 is affected by nimustine [PMID 26418950]; ochratoxin A [PMID 30559759, 30763683]; okadaic acid [PMID 28939011]; omipalisib [PMID 22733540]; osthole [PMID 29319219]; ozone [PMID 32699268, 32845096]; p-chloromercuribenzoic acid [PMID 26272509, 27188386]; panobinostat [PMID 24435446, 26272509, 27188386]; paracetamol [PMID 21420995, 25704631, 26690555, 33387578]; paraquat [PMID 18266926, 18836921]; patulin [PMID 21844328]; perfluorooctanoic acid [PMID 35123991]; pevonedistat [PMID 24634471]; phenylmercury acetate [PMID 26272509, 27188386]; picoxystrobin [PMID 33512557]; pinostrobin [PMID 37777166]; ponatinib [PMID 25053825]; potassium chromate [PMID 17382205]; propylparaben [PMID 24481588]; protein kinase inhibitor [PMID 28003376]; pyrethrins [PMID 35321623]; quercetin [PMID 20438634, 25339540, 30152185]; quizartinib [PMID 25053825]; raloxifene hydrochloride [PMID 19429434]; remdesivir [PMID 35417658].
BCL2L11 is affected by rigosertib [PMID 21812421]; romidepsin [PMID 15069698, 15173094, 18223231, 27634878]; rotenone [PMID 33512557, 36586010]; selenomethylselenocysteine [PMID 25321483]; selumetinib [PMID 22729845]; silicon dioxide [PMID 25351596, 25895662, 34973136]; sirolimus [PMID 21092744, 29054700]; sorafenib [PMID 16109713, 18200035, 23036488]; succimer [PMID 26378955]; sunitinib [PMID 31533062]; tamoxifen [PMID 18790785]; tanespimycin [PMID 24784839]; temozolomide [PMID 26418950]; testosterone [PMID 33359661]; trametinib [PMID 22733540]; trichostatin A [PMID 14575637, 24935251, 26272509, 27188386]; tunicamycin [PMID 36509116]; urethane [PMID 28818685]; valproic acid [PMID 23179753, 24383497, 26272509, 27188386, 32623605]; volatile organic compound [PMID 32699268]; vorinostat [PMID 16144943, 17331788, 17351739, 19509267, 21652541, 27188386]; withaferin A [PMID 20438634]; xanthohumol [PMID 35229981]; zinc protoporphyrin [PMID 27829220]; zoledronic acid [PMID 16996129].
BCL2L11 is in a complex with BCL2 [PMID 14634621, 14681455, 25618543]; FOXO3; KDM4E; MCL1 [PMID 14681455, 18209102, 20066663].